MNXR191927: reaction in the MetaNetX namespace

Reaction: D-ribose (MNXM1108051) + (R)-lipoate (MNXM1371179) + arsenous acid (MNXM739275) = (R)-dihydrolipoate (MNXM1370825) + 2 H(+) (MNXM1) + ribose-1-arsenate (MNXM727860)
Mass and charge balanced.
Compounds:
- D-ribose (MNXM1108051; chebi:47013), C5H10O5, charge 0, SMILES OC[C@H]1OC(O)[C@H](O)[C@@H]1O
- (R)-lipoate (MNXM1371179; chebi:83088), C8H13O2S2, charge -1, SMILES O=C([O-])CCCC[C@@H]1CCSS1
- arsenous acid (MNXM739275; chebi:49900), H3AsO3, charge 0, SMILES [H]O[As](O[H])O[H]
- (R)-dihydrolipoate (MNXM1370825; chebi:83093), C8H15O2S2, charge -1, SMILES O=C([O-])CCCC[C@@H](S)CCS
- H(+) (MNXM1; mnx:PROTON), H, charge 1, SMILES [H+]
- ribose-1-arsenate (MNXM727860; metacycM:RIBOSE-1-ARSENATE), C5H9AsO8, charge -2, SMILES O=[As]([O-])([O-])O[C@H]1O[C@H](CO)[C@@H](O)[C@H]1O

The same reaction in each source database:
- MetaCyc RXN-7002: ribose-1-arsenate + dihydrolipoate + 2 H+ => D-ribofuranose + arsenous acid + (R)-lipoate
